Cephalosporin C
KEGG compound C00916

Properties:
* Formula: C16H21N3O8S
* Exact mass: 415.1049
* Mol weight: 415.42

Reactions:
* Cephalosporin C + H2O <=> Deacetylcephalosporin C + Acetate (R03062, EC 3.1.1.41)
* Cephalosporin C + 2-Oxoglutarate <=> (7R)-7-(5-Carboxy-5-oxopentanoyl)aminocephalosporinate + D-Glutamate (R03063, EC 2.6.1.74)
* Cephalosporin C + CoA <=> Deacetylcephalosporin C + Acetyl-CoA (R03064, EC 2.3.1.175)
* Cephalosporin C + H2O + Oxygen <=> (7R)-7-(5-Carboxy-5-oxopentanoyl)aminocephalosporinate + Ammonia + Hydrogen peroxide (R07400, EC 1.4.3.3)

Pathways:
* Penicillin and cephalosporin biosynthesis (map00311)
* Metabolic pathways (map01100)
* Biosynthesis of secondary metabolites (map01110)
* Cephalosporins - parenteral agents (map07012)
* Cephalosporins - oral agents (map07013)

Classification:
* Compounds with biological roles > Antibiotics > beta-Lactams > Cephems

Cross-references:
* CAS: 61-24-5
* PubChem: 4170
* ChEBI: 15776
* PDB-CCD: CSC[PDBj]
* J-GLOBAL: J4.815A
